Esophageal atresia with or without tracheoesophageal fistula
Organism: Homo sapiens
Source: DisGeNet, disease

Members (21):
1. BRCA2, BRIP1, CHD7, ERCC4, FANCA, FANCB, FANCC, FANCD2, FANCE, FANCF, FANCG, FANCI, FANCL, FANCM, GLI3, MID1, MYCN, PALB2, RAD51C, SLX4, SOX2